Organism: Homo sapiens
Type: enzyme
EC: 1.14.11.29
Location: Endoplasmic reticulum membrane; Single-pass type II membrane protein
General function: Involved in calcium ion binding
Specific function: Catalyzes the post-translational formation of 4-hydroxyproline in hypoxia-inducible factor (HIF) alpha proteins. Hydroxylates HIF1A at 'Pro-402' and 'Pro-564'. May function as a cellular oxygen sensor and, under normoxic conditions, may target HIF through the hydroxylation for proteasomal degradation via the von Hippel-Lindau ubiquitination complex.
Domains: 2OG-FeII_Oxy (PF03171), EF_hand_3 (PF13202)

Reactions:
An HIF alpha chain L-proline + Oxoglutaric acid + Oxygen = An HIF alpha chain trans-4-hydroxy-L-proline + Succinic acid + CO(2) (experimental data)

Associated metabolites:
4-Hydroxyproline; L-Proline; Ascorbic acid (PMID 17139284, 17016423); Oxoglutaric acid; Oxygen; Succinic acid

Gene Ontology:
Cellular component: integral to membrane; endoplasmic reticulum membrane
Function: binding; catalytic activity; transition metal ion binding; cation binding; metal ion binding; vitamin binding; oxidoreductase activity; calcium ion binding; oxidoreductase activity, acting on paired donors, with incorporation or reduction of molecular oxygen; iron ion binding; l-ascorbic acid binding; ion binding
Molecular function: iron ion binding; calcium ion binding; L-ascorbic acid binding; oxidoreductase activity, acting on paired donors, with incorporation or reduction of molecular oxygen, 2-oxoglutarate as one donor, and incorporation of one atom each of oxygen into both donors; oxidoreductase activity, acting on single donors with incorporation of molecular oxygen, incorporation of two atoms of oxygen
Process: oxidation reduction; metabolic process

References:
PMID 14702039, PMID 15489334, PMID 17974005, PMID 12163023, PMID 17726031

Protein: Transmembrane prolyl 4-hydroxylase (gene P4HTM, UniProt Q9NXG6, HMDBP09213, locus 3p21.3); also called HIF-PH4, HIF-prolyl hydroxylase 4, HPH-4, Hypoxia-inducible factor prolyl hydroxylase 4, P4H-TM